Ift43 (MGI:MGI:1923661)
Organism: Mus musculus
Type: Gene Ontology causal activity model

Annotated activities:
- Ift43 acts causally upstream of or within intraciliary retrograde transport [curator inference: PMID 20889716]
- Ift43 has no recorded molecular function [no data found: GO_REF:0000015]
Other statements:
- Ift43 (part of intraciliary transport particle A (part of fibroblast)) [direct assay: PMID 20889716]